cxcl11.8 (ZFIN:ZDB-GENE-060526-319)
Organism: Danio rerio
Type: Gene Ontology causal activity model

Annotated activities:
- cxcl11.8 acts causally upstream of or within response to lipopolysaccharide [direct assay: PMID 19381848]